Interferon alpha-14 (gene IFNA14, UniProt P01570, HMDBP14008); also called IFN-alpha-14, Interferon alpha-H, Interferon lambda-2-H, LeIF H

Organism: Homo sapiens
Specific function: Produced by macrophages, IFN-alpha have antiviral activities. Interferon stimulates the production of two enzymes: a protein kinase and an oligoadenylate synthetase.
Domains: Interferon (PF00143)

Associated metabolites:
Oligoadenylate

Pathways:
Autoimmune thyroid disease (map05320); Coronavirus disease - COVID-19 (map05171); Cytokine-cytokine receptor interaction (map04060); Cytosolic DNA-sensing pathway (map04623); Epstein-Barr virus infection (map05169); Hepatitis B (map05161); Hepatitis C (map05160); Herpes simplex virus 1 infection (map05168); Human cytomegalovirus infection (map05163); Human immunodeficiency virus 1 infection (map05170); Human papillomavirus infection (map05165); Influenza A (map05164); JAK-STAT signaling pathway (map04630); Kaposi sarcoma-associated herpesvirus infection (map05167); Lipid and atherosclerosis (map05417); Measles (map05162); Natural killer cell mediated cytotoxicity (map04650); Necroptosis (map04217); NOD-like receptor signaling pathway (map04621); PI3K-Akt signaling pathway (map04151); RIG-I-like receptor signaling pathway (map04622); Toll-like receptor signaling pathway (map04620); Tuberculosis (map05152)

Gene Ontology:
Biological process: defense response to virus; T cell activation involved in immune response; B cell differentiation; blood coagulation; humoral immune response; response to exogenous dsRNA; cytokine-mediated signaling pathway; positive regulation of peptidyl-serine phosphorylation of STAT protein; type I interferon-mediated signaling pathway; B cell proliferation; adaptive immune response; natural killer cell activation involved in immune response
Cellular component: extracellular space; extracellular region
Molecular function: type I interferon receptor binding; cytokine receptor binding; cytokine activity

References:
PMID 15489334, PMID 15164053, PMID 6163083, PMID 1634550, PMID 9425112, PMID 8910771, PMID 4057246, PMID 6165082, PMID 7765487